MNXR104156: Chondroitin 2-sulfotransferase, Golgi

Reaction: Chondroitin sulfate D (GlcNAc6S-GlcA2S), precursor 5 (MNXM10953) + 3'-phosphoadenylyl sulfate (MNXM1104555) = adenosine 3',5'-bisphosphate (MNXM1103458) + Chondroitin sulfate D (GlcNAc6S-GlcA2S) proteoglycan (MNXM7174)
Not balanced or not checked.
Compounds:
- Chondroitin sulfate D (GlcNAc6S-GlcA2S), precursor 5 (MNXM10953; biggM:cs_d_pre5)
- 3'-phosphoadenylyl sulfate (MNXM1104555; chebi:58339), C10H11N5O13P2S, charge -4, SMILES NC1=NC=NC2=C1N=CN2[C@@H]1O[C@H](COP(=O)([O-])OS(=O)(=O)[O-])[C@@H](OP(=O)([O-])[O-])[C@H]1O
- adenosine 3',5'-bisphosphate (MNXM1103458; chebi:58343), C10H11N5O10P2, charge -4, SMILES NC1=NC=NC2=C1N=CN2[C@@H]1O[C@H](COP(=O)([O-])[O-])[C@@H](OP(=O)([O-])[O-])[C@H]1O
- Chondroitin sulfate D (GlcNAc6S-GlcA2S) proteoglycan (MNXM7174; biggM:cspg_d)

The same reaction in each source database:
- BiGG S2T2g (Chondroitin 2-sulfotransferase, Golgi): H+ + Chondroitin sulfate D (GlcNAc6S-GlcA2S) proteoglycan + Adenosine 3',5'-bisphosphate = Chondroitin sulfate D (GlcNAc6S-GlcA2S), precursor 5 + 3'-Phosphoadenylyl sulfate
